Reaction: UDPglucose + 3-D-Glucosyl-1,2-diacylglycerol <-> UDP + Diglucosyl-diacylglycerol (SABIO-RK)